Proposed mechanisms underlying luminal FFA2 activation under normal conditions and cyclooxygenase (COX) inhibition in the duodenum
FFA2 activation combined with ulcerogenic COX inhibition induces duodenal mucosal injury via the 5-HT pathway in rats. Yasutada Akiba, et al. Am J Physiol Gastrointest Liver Physiol. 2017 Aug 1;313(2):G117-G128. PMC5582879, Fig. 10

Proposed mechanisms underlying luminal FFA2 activation under normal conditions and cyclooxygenase (COX) inhibition in the duodenum. Under normal conditions (left), low doses of the luminal FFA2 agonist PA1 stimulate enterochromaffin (EC) cells and then increase 5-HT release. The physiological concentrations of released 5-HT activate 5-HT4 receptors on epithelial cells and/or cholinergic neurons and then stimulate secretion (). 5-HT also increases blood flow (BF) via 5-HT3 receptor activation. When gastric acid enters the duodenal lumen, luminal acid increases PGE2 production in parallel with 5-HT release and then further stimulates secretion. Acid also activates acid sensors on afferent nerves and then increases blood flow (). In contrast, high doses of PA1 release excessive amounts of 5-HT that reduce blood flow via 5-HT3 receptor (over)activation (right). Additional COX inhibition by nonsteroidal anti-inflammatory drugs (NSAIDs) further decreases blood flow. COX inhibition also impairs secretory response and mucus secretion against acid exposure (). Consequent luminal acid exposure fails to enhance mucosal defense mechanisms, followed by injuring the duodenal mucosa. Furthermore, excessive 5-HT activates 5-HT3 receptors on afferent nerves and then may trigger the abnormal symptoms such as emesis and epigastric pain.

Possible Homo sapiens genes, matched automatically to the figure's text: COX7A2, COX6A2, COX4I1, COX5B, COX6B1, COX5A, PAGR1, COX6A1, COX7A1, COX7B, COX17, COX7B2, COX4I2, COX15, COX6B2, COX10, COX8C, COX8A, COX11
